Pathway: malonyl-CoA biosynthesis
Organism: Stenotrophomonas maltophilia (strain R551-3)

Class: Lipid metabolism

Sub-pathway: malonyl-CoA from acetyl-CoA
Step 1 of 1: Acetyl-coenzyme A carboxylase carboxyl transferase subunit alpha, gene accA (Smal_1249), UniProt B4SQ06, EC 2.1.3.15
  N(6)-carboxybiotinyl-L-lysyl-[protein] + acetyl-CoA = N(6)-biotinyl-L-lysyl-[protein] + malonyl-CoA [RHEA:54728]
  Location: Cytoplasm
  Function: Component of the acetyl coenzyme A carboxylase (ACC) complex. First, biotin carboxylase catalyzes the carboxylation of biotin on its carrier protein (BCCP) and then the CO(2) group is transferred by the carboxyltransferase to acetyl-CoA to form malonyl-CoA.
  Evidence for the pathway: by sequence model
Step 1 of 1: Acetyl-coenzyme A carboxylase carboxyl transferase subunit beta, gene accD (Smal_2840), UniProt B4SQU5, EC 2.1.3.15
  N(6)-carboxybiotinyl-L-lysyl-[protein] + acetyl-CoA = N(6)-biotinyl-L-lysyl-[protein] + malonyl-CoA [RHEA:54728]
  Cofactors: Zn(2+)
  Location: Cytoplasm
  Function: Component of the acetyl coenzyme A carboxylase (ACC) complex. Biotin carboxylase (BC) catalyzes the carboxylation of biotin on its carrier protein (BCCP) and then the CO(2) group is transferred by the transcarboxylase to acetyl-CoA to form malonyl-CoA.
  Evidence for the pathway: by sequence model
